UDP-2,3-bis(3-hydroxytetradecanoyl)glucosamine (cpd02835) in ModelSEED biochemistry

formula C43H75N3O20P2, charge -2, mass 1015.0; SMILES CCCCCCCCCCC[C@@H](O)CC(=O)N[C@H]1[C@@H](OP(=O)([O-])OP(=O)([O-])OC[C@H]2O[C@@H](n3ccc(=O)[nH]c3=O)[C@H](O)[C@@H]2O)O[C@H](CO)[C@@H](O)[C@@H]1OC(=O)C[C@H](O)CCCCCCCCCCC; InChIKey KOJCFMYSTWNMQW-RUAJDYCTSA-L

Synonyms: UDP-2,3-bis(3-hydroxymyristoyl)glucosamine; UDP-2,3-bis(3-hydroxytetradecanoyl)-D-glucosamine; UDP-2,3-bis(beta-hydroxymyristoyl)-D-glucosamine; UDP-2,3-bis[(3R)-3-hydroxymyristoyl]-alpha-D-glucosamine; UDP-2,3-bis[(3R)-3-hydroxymyristoyl]-alpha-D-glucosamine(2-); UDP-2,3-bis[O-(3R)-3-hydroxymyristoyl]-alpha-D-glucosamine; UDP-2,3-diacyl-glucosamine; UDP-2-N,3-O-bis[(3R)-3-hydroxytetradecanoyl]-alpha-D-glucosamine

KEGG C04652; MetaCyc OH-MYRISTOYL; ChEBI 78847; BiGG u23ga

Formed in:
- UDP-3-O-(beta-hydroxymyristoyl)-D-glucosamine + 3-hydroxyacyl-acp <=> UDP-2,3-bis(3-hydroxytetradecanoyl)glucosamine + ACP (rxn12333)
- UDP-2,3-bis(3-hydroxytetradecanoyl)glucosamine [outside] <=> UDP-2,3-bis(3-hydroxytetradecanoyl)glucosamine [inside] (rxn29907)
- UDP-3-O-(beta-hydroxymyristoyl)-D-glucosamine + (3R)-hydroxytetradecanoyl-[ACP] <=> H+ + UDP-2,3-bis(3-hydroxytetradecanoyl)glucosamine + ACP (rxn49166)
Consumed in:
- H2O + UDP-2,3-bis(3-hydroxytetradecanoyl)glucosamine => 2 H+ + UMP + Lipid X (rxn03130, EC 3.6.1.54)
- UDP-2,3-bis(3-hydroxytetradecanoyl)glucosamine + Lipid X <=> UDP + H+ + Lipid A disaccharide (rxn03159, EC 2.4.1.182)
- UDP-2,3-bis(3-hydroxytetradecanoyl)glucosamine + ACP <=> UDP-3-O-(beta-hydroxymyristoyl)-D-glucosamine + HMA (rxn06723, EC 2.3.1.191)
- UDP-2,3-bis(3-hydroxytetradecanoyl)glucosamine + 2,3-Bis(3-hydroxytetradecanoyl)-beta-D-glucosaminyl 1-phosphate <=> UDP + 2 H+ + Lipid A disaccharide (rxn30036, EC 2.4.1.182)
- H2O + UDP-2,3-bis(3-hydroxytetradecanoyl)glucosamine <=> H+ + UMP + 2,3-Bis(3-hydroxytetradecanoyl)-beta-D-glucosaminyl 1-phosphate (rxn30070)
- UDP-2,3-bis(3-hydroxytetradecanoyl)glucosamine => UMP + Lipid X (rxn30726)